Schematic representation illustrating the relationship between Nrf2 and IDD as well as the protective effects of Kin on IDD
Kinsenoside ameliorates intervertebral disc degeneration through the activation of AKT-ERK1/2-Nrf2 signaling pathway. Yanqiu Wang, et al. Aging (Albany NY). 2019 Sep 30;11(18):7961-7977. PMC6781981, F7

Schematic representation illustrating the relationship between Nrf2 and IDD as well as the protective effects of Kin on IDD. Briefly, the decreased Nrf2 expression compromises the antioxidant ability of NPCs, which further contributes to the excessive apoptosis and senescence of NPCs under oxidative stress, and eventually the disc degeneration. However, Kin is able to activate the AKT-ERK1/2-Nrf2 signaling pathway in NPCs, alleviating mitochondrial dysfunction, apoptosis and senescence in vitro and ameliorating IDD in vivo.

Possible Homo sapiens genes, matched automatically to the figure's text: AKT3, AKT1, MAPK1, MAPK3, HMOX1, SOD2, AKT2, KEAP1
